Reactions and enzymes of one metabolic pathway
- very-long-chain 3-oxoacyl-CoA synthase (EC 2.3.1.199) [Homo sapiens ELOVL1, ELOVL2, ELOVL3, ELOVL4, ELOVL5, ELOVL6, ELOVL7; Mus musculus Elovl1, Elovl2, Elovl3, Elovl4, Elovl5, Elovl6, Elovl7; Saccharomyces cerevisiae S288C ELO1, ELO2, ELO3; Arabidopsis thaliana FDH, KCS11, KCS12, HIC, KCS14, KCS15, KCS16, KCS17, FAE1, KCS19, KCS1, KCS20]: malonyl-CoA + linoleoyl-CoA + H+ = (11Z,14Z)-3-oxoicosadienoyl-CoA + CO2 + coenzyme A
   note: natural substrates
   ids: MetaCyc RXN-16094
- very-long-chain 3-oxoacyl-CoA reductase (EC 1.1.1.330) [Homo sapiens HSD17B12; Mus musculus Hsd17b12; Saccharomyces cerevisiae S288C IFA38; Arabidopsis thaliana KCR1]: (3R,11Z,14Z)-3-hydroxyicosadienoyl-CoA + NADP+ = (11Z,14Z)-3-oxoicosadienoyl-CoA + NADPH + H+
   note: natural substrates
   ids: MetaCyc RXN-16095
- very-long-chain (3R)-3-hydroxyacyl-CoA dehydratase (EC 4.2.1.134) [Homo sapiens HACD1, HACD2, HACD3, HACD4; Mus musculus Hacd1, Hacd2, Hacd3, Hacd4; Saccharomyces cerevisiae S288C PHS1; Arabidopsis thaliana PAS2]: (3R,11Z,14Z)-3-hydroxyicosadienoyl-CoA = (2E,11Z,14Z)-icosatrienoyl-CoA + H2O
   note: natural substrates
   ids: MetaCyc RXN-16096
- very-long-chain enoyl-CoA reductase (EC 1.3.1.93) [Homo sapiens TECR; Mus musculus Tecr; Saccharomyces cerevisiae S288C TSC13; Arabidopsis thaliana ECR]: (11Z,14Z)-icosadienoyl-CoA + NADP+ = (2E,11Z,14Z)-icosatrienoyl-CoA + NADPH + H+
   note: natural substrates
   ids: MetaCyc RXN-16097
-  (EC 2.3.1): (11Z,14Z)-icosadienoyl-CoA + glycerolipid = [glycerolipid]-(11Z,14Z)-icosadienoate + coenzyme A
   note: natural substrates
   ids: MetaCyc RXN-16098
- acyl-lipid (11-3)-desaturase (EC 1.14.19.4): [glycerolipid]-(11Z,14Z)-icosadienoate + dioxygen + ferrocytochrome b5 + H+ = [glycerolipid]-di-homo-gamma-linolenate + H2O + ferricytochrome b5
   note: natural substrates, protein
   ids: MetaCyc RXN-16099
- acyl-lipid (8-3)-desaturase (EC 1.14.19.30): [glycerolipid]-di-homo-gamma-linolenate + ferrocytochrome b5 + dioxygen + H+ = [glycerolipid]-arachidonate + ferricytochrome b5 + H2O
   note: natural substrates, protein
   ids: MetaCyc RXN-8346
Gene names in square brackets are Swiss-Prot proteins with that EC number.

Pathway: arachidonate biosynthesis IV (8-detaturase, lower eukaryotes) (MetaCyc pathway; reactions matched in BKMS-react)